phlorizin
Type: natural product

Targets:
1. SGLT6 [SLC5A11] (inhibitor, inhibition, non-selective; pKi 4.1; human; PMID 12133831)
2. SMIT [SLC5A3] (inhibitor, inhibition, non-selective; human; PMID 12133831)
3. solute carrier family 60 member 2 [Slc60a2b] (inhibitor, inhibition; rat; PMID 12590146)